O-Carbamoyladenylate (cpd31275) in ModelSEED biochemistry

formula C11H14N6O8P, charge -1, mass 390.0689; SMILES NC(=O)OP(=O)([O-])OC[C@H]1O[C@@H](n2cnc3c(N)ncnc32)[C@H](O)[C@@H]1O; InChIKey CHSNPOFVFYPELH-KQYNXXCUSA-M

Synonyms: (O-carbamoyl)adenylate; 5'-O-[(carbamoyloxy)phosphinato]adenosine; carbamoyl adenylate

KEGG C20684; MetaCyc CPD-15424; ChEBI 73674

Formed in:
- H2O + ATP + Carbamoylphosphate <=> Phosphate + PPi + O-Carbamoyladenylate (rxn40312, EC 6.1.2.2)
Consumed in:
- Tobramycin + O-Carbamoyladenylate => AMP + H+ + Nebramycin factor 5' (rxn40314)
- Kanamycin A + O-Carbamoyladenylate => AMP + H+ + 6''-O-Carbamoylkanamycin A (rxn40315)
- O-Carbamoyladenylate + HypE-Proteins <=> AMP + H+ + HypE-S-carboxamide (rxn44272)
- Bekanamycin + O-Carbamoyladenylate => AMP + H+ + Nebramycin factor 4 (rxn44458)
- O-Carbamoyladenylate + C-terminal L-cysteinyl-[HypE protein] <=> AMP + H+ + C-terminal S-carboxamide-L-cysteinyl-[HypE protein] (rxn53935)